Possible Homo sapiens genes, matched automatically to the figure's text: CAT, MTOR, STAT3, SOCS1, SOCS3

Caption: Immunomodulatory and antitumoral mechanisms of curcumin and its derivatives, demethoxycurcumin, bisdemethoxycurcumin, and cyclocurcumin. These compounds modulate immune responses by neutralizing reactive oxygen species (ROS), activating Nrf2 to induce cytoprotective proteins, and stimulating antioxidant enzymes (SOD, CAT, GPx, GST, GCL, PKC, PI3K, PERK, MAPK). They suppress pro-inflammatory kinases (PKA, mTOR, MAPKs), inhibit transcription factors (NF-κB, STAT3, AP-1), and downregulate inflammatory mediators (TNF-α, IL-1β, IL-6, COX-2). Curcumin also regulates the JAK/STAT pathway via SOCS1/3, blocks cyclin D1 and HER2-TK, and promotes antitumoral effects including cell cycle arrest, apoptosis, inhibition of tumor initiation and angiogenesis, and downregulation of adhesion molecules. Curcumin and its derivatives also exert chemosensitizing effects, in part through inhibition of thioredoxin reductase and restoration of an anti-inflammatory profile, further enhancing their antitumoral activity. These actions contribute to therapeutic potential in autoimmune diseases such as rheumatoid arthritis, multiple sclerosis, autoimmune thyroiditis, systemic lupus erythematosus, and uveitis
Paper: Pharmacological Insights and Technological Innovations in Curcuma longa L. and Echinacea purpurea (L.) Moench as Plant-Derived Immunomodulators. Juan Pablo Espinoza, et al. Pharmaceuticals (Basel). 2026 Jan;19(1). PMC12844607, F1
Pathway figure: Immunomodulatory and antitumoral mechanisms of curcumin and its derivatives, demethoxycurcumin, bisdemethoxycurcumin, and cyclocurcumin
